ergosteryl 3-beta-D-glucoside + H2O = ergosterol + D-glucose
Rhea reaction RHEA:24640

Left side:
- ergosteryl 3-beta-D-glucoside [ergosteryl 3-β-D-glucoside]: CHEBI:52973; formula C34H54O6, charge 0; SMILES CC(C)[C@@H](C)/C=C/[C@@H](C)[C@H]1CC[C@H]2C3=CC=C4C[C@@H](O[C@@H]5O[C@H](CO)[C@@H](O)[C@H](O)[C@H]5O)CC[C@]4(C)[C@H]3CC[C@]12C
- H2O [water]: CHEBI:15377; formula H2O, charge 0; SMILES O
Right side:
- ergosterol: CHEBI:16933; formula C28H44O, charge 0; SMILES CC(C)[C@@H](C)/C=C/[C@@H](C)[C@H]1CC[C@H]2C3=CC=C4C[C@@H](O)CC[C@]4(C)[C@H]3CC[C@]12C
- D-glucose [D-glucopyranose]: CHEBI:4167; formula C6H12O6, charge 0; SMILES OC[C@H]1OC(O)[C@H](O)[C@@H](O)[C@@H]1O
Reaction SMILES (left to right): [H][C@@]12CC[C@]([H])([C@H](C)/C=C/[C@H](C)C(C)C)[C@@]1(C)CC[C@@]1([H])/C2=C\C=C2\C[C@@H](O[C@@H]3O[C@H](CO)[C@@H](O)[C@H](O)[C@H]3O)CC[C@@]21C.[H]O[H]>>[H][C@@]12CC[C@]([H])([C@H](C)/C=C/[C@H](C)C(C)C)[C@@]1(C)CC[C@@]1([H])/C2=C\C=C2\C[C@@H](O)CC[C@@]21C.OC[C@H]1OC(O)[C@H](O)[C@@H](O)[C@@H]1O
Status: approved, chemically balanced.
Cross-references: MetaCyc RXN3O-9782

Enzymes curated in Swiss-Prot (1 proteins, 1 organisms):
- Saccharomyces cerevisiae (strain ATCC 204508 / S288c) (Baker's yeast): EGH1, Ergosteryl-beta-glucosidase (P40566; experimental; PMID:26116408)

Literature: PMID:26116408
